LIMK2
Organism: Homo sapiens
Modification: phosphorylation
Protein name: LIM domain kinase 2

Substrates and sites (the sources may list a subunit or partner of the modifying enzyme):
- CFL1: Ser3 [HPRD, KEA, PhosphoSite, REACH, Reactome, SIGNOR, Sparser, phosphoELM; PMID 11340065, 11418599, 11925442, 18491316, 18578522, 18669648, 18702456, 19413330, 19651622, 20058876, 20068231, 9655398, 11171090, 24509905, 25784483, 30716360]
- DSTN: Ser3 [HPRD, PhosphoSite]
- NKX3-1: Ser185 [SIGNOR, Sparser; PMID 34066036]
- SPOP: Ser59 [REACH, SIGNOR, Sparser; PMID 33311589]; Ser171 [REACH, SIGNOR, Sparser; PMID 33311589]; Ser226 [REACH, SIGNOR, Sparser; PMID 33311589]